chloropropylate
Mus musculus, Comparative Toxicogenomics Database, MeSH C004663

Interactions in context:
- chloropropylate binds to and results in increased activity of NR1I2 protein (PMID 21115097)
